Pathway: 1-deoxy-D-xylulose 5-phosphate biosynthesis
Organism: Acinetobacter baumannii (strain SDF)

Class: Metabolic intermediate biosynthesis

Sub-pathway: 1-deoxy-D-xylulose 5-phosphate from D-glyceraldehyde 3-phosphate and pyruvate
Step 1 of 1: 1-deoxy-D-xylulose-5-phosphate synthase, gene dxs (ABSDF0389), UniProt B0VQB8, EC 2.2.1.7
  D-glyceraldehyde 3-phosphate + pyruvate + H(+) = 1-deoxy-D-xylulose 5-phosphate + CO2 [RHEA:12605]
  Cofactors: Mg(2+), thiamine diphosphate
  Evidence for the pathway: by sequence model
